Pathway: tetrahydrofolate interconversion
Organism: Parafrankia sp. (strain EAN1pec)

Class: One-carbon metabolism

Member: Bifunctional protein FolD, gene folD (Franean1_4183), UniProt A8L893, EC 1.5.1.5, 3.5.4.9
  (6R)-5,10-methylene-5,6,7,8-tetrahydrofolate + NADP(+) = (6R)-5,10-methenyltetrahydrofolate + NADPH [RHEA:22812]
  (6R)-5,10-methenyltetrahydrofolate + H2O = (6R)-10-formyltetrahydrofolate + H(+) [RHEA:23700]
  Evidence for the pathway: by sequence model
